Organism: Homo sapiens
Source: KEGG-PC, pathway

Members (21):
1. ACAA2, ACADL, ACADM, ACADS, ACADSB, ACADVL, ACAT1, ACOX3, ACSL4, ALDH3A1, ALDH3A2, CYP4A22, E9PF18, ECHS1, ECI2, EHHADH, GCDH, HADH, HADHA, Q6IRT1, Q8WZ48

Category: Fatty acid degradation